ModelSEED biochemistry: EC 1.1.1 (part 6 of 21)

2397 reactions.

rxn01617 | Propane-1,2-diol:NADP+ oxidoreductase | NADP + 1,2-Propanediol <=> NADPH + H+ + L-Lactaldehyde | EC 1.1.1.55; dG'0 4.6 +/- 0.9 kcal/mol (openTECR); KEGG R02259; Rhea 15885, 15886, 15887, 15888
rxn01383 | Ribitol:NAD+ 2-oxidoreductase | NAD + Ribitol <=> NADH + H+ + D-Ribulose | EC 1.1.1.56; dG'0 3.2 +/- 1.0 kcal/mol (openTECR); KEGG R01895; MetaCyc RIBITOL-2-DEHYDROGENASE-RXN; Rhea 20053, 20054, 20055, 20056; also called adonitol dehydrogenase; ribitol 2-dehydrogenase; ribitol dehydrogenase A (wild type); ribitol dehydrogenase B (mutant enzyme with different properties)
rxn15276 | Ribitol:NAD+ 2-oxidoreductase | NAD + Ribitol <=> NADH + H+ + alpha-D-Ribulose | EC 1.1.1.56; dG'0 3.5 +/- 1.1 kcal/mol (openTECR); KEGG R01895
rxn01775 | D-Mannonate:NAD+ 5-oxidoreductase | NAD + D-Mannonate <=> NADH + H+ + D-Fructuronate | EC 1.1.1.57; dG'0 5.1 +/- 0.5 kcal/mol (eQuilibrator); KEGG R02454; BiGG MANAO; also called Mannonate oxidoreductase
rxn20178 | D-mannonate:NAD oxidoreductase | NAD + D-Mannonate <=> NADH + H+ + FRUCTURONATE | EC 1.1.1.57; dG'0 6.4 +/- 0.3 kcal/mol (eQuilibrator); MetaCyc MANNONOXIDOREDUCT-RXN; Rhea 15729, 15730, 15731, 15732; also called D-mannonate dehydrogenase; D-mannonate:NAD+ 5-oxidoreductase; fructuronate reductase; mannonate oxidoreductase
rxn01857 | D-Altronate:NAD+ 3-oxidoreductase | NAD + D-Altronate <=> NADH + H+ + D-Tagaturonate | EC 1.1.1.58; dG'0 5.8 +/- 0.4 kcal/mol (eQuilibrator); KEGG R02555; MetaCyc ALTRO-OXIDOREDUCT-RXN; BiGG TAGUR, TAGURr; Rhea 17813, 17814, 17815, 17816; also called D-tagaturonate reductase; TagUAR; altronate dehydrogenase; altronate oxidoreductase
rxn01174 | 3-hydroxypropanoate:NAD+ oxidoreductase | NAD + Hydracrylic acid <=> NADH + H+ + 3-Oxopropanoate | EC 1.1.1.59; dG'0 2.8 +/- 0.0 kcal/mol (openTECR); KEGG R01608; MetaCyc 3-HYDROXYPROPIONATE-DEHYDROGENASE-RXN; Rhea 13357, 13358, 13359, 13360; also called 3-hydroxypropionate dehydrogenase
rxn33536 | 3-hydroxypropionate dehydrogenase | NAD + Hydracrylic acid <=> NADH + H+ + 3-Oxopropanoate | EC 1.1.1.59; dG'0 2.8 +/- 0.0 kcal/mol (openTECR); KEGG R01608; MetaCyc 3-HYDROXYPROPIONATE-DEHYDROGENASE-RXN; Rhea 13357, 13358, 13359, 13360; also called 3-hydroxypropanoate:NAD+ oxidoreductase; obsolete duplicate of rxn01174, rxn33540
rxn33540 | 3-hydroxypropionate dehydrogenase | NAD + Hydracrylic acid <=> NADH + H+ + 3-Oxopropanoate | EC 1.1.1.59; dG'0 2.8 +/- 0.0 kcal/mol (openTECR); KEGG R01608; MetaCyc 3-HYDROXYPROPIONATE-DEHYDROGENASE-RXN; Rhea 13357, 13358, 13359, 13360; also called 3-hydroxypropanoate:NAD+ oxidoreductase; obsolete duplicate of rxn01174, rxn33536
rxn01280 | (R)-Glycerate:NAD+ oxidoreductase | NAD + Glycerate <=> NADH + H+ + Tartronate semialdehyde | EC 1.1.1.60; dG'0 7.2 +/- 1.2 kcal/mol (openTECR); KEGG R01745; MetaCyc RXN0-5289, TSA-REDUCT-RXN; BiGG HOXPRx, TRSAR, TRSARr; Rhea 18845, 18846, 18847, 18848; also called 2-hydroxy-3-oxopropionate reductase; 2-hydroxy-3-oxopropionate reductase (NAD); tartronate semialdehyde reductase
rxn01281 | (R)-Glycerate:NADP+ oxidoreductase | NADP + Glycerate <=> NADPH + H+ + Tartronate semialdehyde | EC 1.1.1.60; dG'0 6.4 +/- 1.5 kcal/mol (dGPredictor); KEGG R01747; MetaCyc TSA-REDUCT-RXN; Rhea 18841, 18842, 18843, 18844; also called (R)-glycerate:NAD(P)+ oxidoreductase; 2-hydroxy-3-oxopropionate reductase; tartronate semialdehyde reductase
rxn27397 | tartronate semialdehyde reductase | Glycerate + NAD-P-OR-NOP <=> H+ + Tartronate semialdehyde + NADH-P-OR-NOP | EC 1.1.1.60; MetaCyc TSA-REDUCT-RXN; also called (R)-glycerate:NAD(P)+ oxidoreductase; 2-hydroxy-3-oxopropionate reductase
rxn34233 | 2-hydroxy-3-oxopropionate reductase | NAD + Glycerate <=> NADH + H+ + Tartronate semialdehyde | EC 1.1.1.60; dG'0 7.2 +/- 1.2 kcal/mol (openTECR); KEGG R01745; MetaCyc RXN0-5289, TSA-REDUCT-RXN; BiGG HOXPRx, TRSAR, TRSARr; Rhea 18845, 18846, 18847, 18848; also called (R)-Glycerate:NAD+ oxidoreductase; 2-hydroxy-3-oxopropionate reductase (NAD); tartronate semialdehyde reductase; obsolete duplicate of rxn01280
rxn01201 | 4-Hydroxybutanoate:NAD+ oxidoreductase | NAD + 4-Hydroxybutanoate <=> NADH + H+ + 4-Oxobutanoate | EC 1.1.1.61, 1.2.1.16; dG'0 -1.4 +/- 0.8 kcal/mol (openTECR); KEGG R01644; MetaCyc 4-HYDROXYBUTYRATE-DEHYDROGENASE-RXN, RXN-6903; Rhea 23948, 23949, 23950, 23951; also called 4-hydroxybutyrate dehydrogenase; gamma-hydroxybutyrate dehydrogenase
rxn38972 | RXN-6903.m.chlamyexp.NAD_NADH | NADH + H+ + 4-Oxobutanoate <=> NAD + 4-Hydroxybutanoate | EC 1.1.1.61, 1.2.1.16; dG'0 1.4 +/- 0.8 kcal/mol (openTECR); KEGG R01644; MetaCyc 4-HYDROXYBUTYRATE-DEHYDROGENASE-RXN, RXN-6903; Rhea 23948, 23949, 23950, 23951; also called 4-Hydroxybutanoate:NAD+ oxidoreductase; 4-hydroxybutanoate:NAD+ oxidoreductase; 4-hydroxybutyrate dehydrogenase; gamma-hydroxybutyrate dehydrogenase; obsolete duplicate of rxn01201
rxn03200 | Estriol:NAD+ 17-oxidoreductase | NAD + Estriol <=> NADH + H+ + 16alpha-Hydroxyestrone | EC 1.1.1.62; dG'0 2.2 +/- 0.4 kcal/mol (eQuilibrator); KEGG R04681
rxn03201 | Estriol:NADP+ 17-oxidoreductase | NADP + Estriol <=> NADPH + H+ + 16alpha-Hydroxyestrone | EC 1.1.1.62; dG'0 2.2 +/- 0.4 kcal/mol (eQuilibrator); KEGG R04682
rxn14007 | 11beta,17beta-dihydroxy-4-androsten-3-one:NAD+ 17-oxidoreductase | NAD + 11beta-Hydroxytestosterone <=> NADH + H+ + 4-Androsten-11beta-ol-3,17-dione | EC 1.1.1.62; dG'0 2.2 +/- 0.4 kcal/mol (eQuilibrator); KEGG R08945; MetaCyc RXN-22014
rxn14276 | 11beta,17beta-dihydroxy-4-androsten-3-one:NADP+ 17-oxidoreductase | NADP + 11beta-Hydroxytestosterone <=> NADPH + H+ + 4-Androsten-11beta-ol-3,17-dione | EC 1.1.1.62; dG'0 2.2 +/- 0.4 kcal/mol (eQuilibrator); KEGG R08980; Rhea 53488, 53489, 53490, 53491
rxn19675 | 17beta,20alpha-hydroxysteroid dehydrogenase | Estradiol + NAD-P-OR-NOP <=> H+ + Estrone + NADH-P-OR-NOP | EC 1.1.1.62; MetaCyc ESTRADIOL-17-BETA-DEHYDROGENASE-RXN; also called 17beta-HSD; 17beta-estradiol dehydrogenase; 20alpha-hydroxysteroid dehydrogenase; estradiol 17beta-dehydrogenase
rxn19676 | 17beta,20alpha-hydroxysteroid dehydrogenase | Estradiol + NAD-P-OR-NOP <=> H+ + Estrone + NADH-P-OR-NOP | EC 1.1.1.62; MetaCyc ESTRADIOL-17-BETA-DEHYDROGENASE-RXN; also called 17beta-HSD; 17beta-estradiol dehydrogenase; 20alpha-hydroxysteroid dehydrogenase; estradiol 17beta-dehydrogenase; obsolete duplicate of rxn19675
rxn01249 | Pyridoxine:NADP+ 4-oxidoreductase | NADP + Pyridoxol <=> NADPH + H+ + Pyridoxal | EC 1.1.1.65; dG'0 5.2 +/- 3.1 kcal/mol (openTECR); KEGG R01708; MetaCyc PYRIDOXINE-4-DEHYDROGENASE-RXN; Rhea 16129, 16130, 16131, 16132; also called pyridoxin dehydrogenase; pyridoxine 4-dehydrogenase; pyridoxine dehydrogenase; pyridoxol dehydrogenase
rxn38275 | PYRIDOXINE-4-DEHYDROGENASE-RXN.d | NADP + Pyridoxol <=> NADPH + H+ + Pyridoxal | EC 1.1.1.65; dG'0 5.2 +/- 3.1 kcal/mol (openTECR); KEGG R01708; MetaCyc PYRIDOXINE-4-DEHYDROGENASE-RXN; Rhea 16129, 16130, 16131, 16132; also called Pyridoxine:NADP+ 4-oxidoreductase; pyridoxin dehydrogenase; pyridoxine 4-dehydrogenase; pyridoxine dehydrogenase; obsolete duplicate of rxn01249
rxn02742 | 10-Hydroxydecanoate:NAD+ 10-oxidoreductase | NAD + 10-Hydroxydecanoate <=> NADH + H+ + 10-Oxodecanoate | EC 1.1.1.66; dG'0 6.9 +/- 0.3 kcal/mol (eQuilibrator); KEGG R03886; MetaCyc OMEGA-HYDROXYDECANOATE-DEHYDROGENASE-RXN; Rhea 20880, 20881, 20882, 20883; also called omega-hydroxydecanoate dehydrogenase
rxn36771 | D-mannitol dehydrogenase | NAD + D-Mannitol <=> NADH + H+ + beta-D-Fructose | EC 1.1.1.67; dG'0 1.8 +/- 1.0 kcal/mol (openTECR); MetaCyc MANNITOL-2-DEHYDROGENASE-RXN; also called D-mannitol:NAD+ 2-oxidoreductase; mannitol 2-dehydrogenase; mannitol dehydrogenase
rxn01276 | D-Gluconate:NAD+ 5-oxidoreductase | NAD + GLCN <=> NADH + H+ + 5-Dehydrogluconate | EC 1.1.1.69; dG'0 1.7 +/- 1.9 kcal/mol (dGPredictor); KEGG R01738; MetaCyc GLUCONATE-5-DEHYDROGENASE-RXN; Rhea 23940, 23941, 23942, 23943; also called 5-keto-D-gluconate 5-reductase; 5-keto-D-gluconate reductase; 5-ketogluconate 5-reductase; 5-ketogluconate reductase
rxn01278 | D-Gluconate:NADP+ 5-oxidoreductase | NADP + GLCN <=> NADPH + H+ + 5-Dehydrogluconate | EC 1.1.1.69; dG'0 1.7 +/- 1.9 kcal/mol (dGPredictor); KEGG R01740; MetaCyc GLUCONATE-5-DEHYDROGENASE-RXN; BiGG 5DGLCNR; Rhea 23936, 23937, 23938, 23939; also called 5-dehydro-D-gluconate reductase; 5-keto-D-gluconate 5-reductase; 5-keto-D-gluconate reductase; 5-ketogluconate 5-reductase
rxn19797 | 5-keto-D-gluconate 5-reductase | GLCN + NAD-P-OR-NOP <=> H+ + 5-Dehydrogluconate + NADH-P-OR-NOP | EC 1.1.1.69; MetaCyc GLUCONATE-5-DEHYDROGENASE-RXN; also called 5-keto-D-gluconate reductase; 5-ketogluconate 5-reductase; 5-ketogluconate reductase; D-gluconate:NAD(P)+ 5-oxidoreductase
rxn44679 | unnamed reaction | GLCN + NAD-P-OR-NOP <=> H+ + NADH-P-OR-NOP | EC 1.1.1.69; MetaCyc GLUCONATE-5-DEHYDROGENASE-RXN; not balanced as written (MI:C:-6/H:-9/O:-7|CI:1)
rxn19088 | alcohol dehydrogenase [NAD(P)+] | Alcohols + NAD-P-OR-NOP <=> H+ + Aldehydes + NADH-P-OR-NOP | EC 1.1.1.71; MetaCyc ALCOHOL-DEHYDROGENASE-NADP+-RXN; also called alcohol dehydrogenase [NAD(P)]; alcohol:NAD(P)+ oxidoreductase; aldehyde reductase (NADPH/NADH); retinal reductase; not balanced as written (MI:C:1/H:2)
rxn24107 | RXN-5603.c | Tryptophol + NAD-P-OR-NOP <=> H+ + Indoleacetaldehyde + NADH-P-OR-NOP | EC 1.1.1.71; MetaCyc RXN-5603
rxn31544 | alcohol dehydrogenase [NAD(P)+] | NADP + 8-Hydroxygeraniol <=> NADPH + 3 H+ + 8-Oxogeranial | EC 1.1.1.71; dG'0 0.3 +/- 0.7 kcal/mol (eQuilibrator); MetaCyc ALCOHOL-DEHYDROGENASE-NADP+-RXN; also called alcohol dehydrogenase [NAD(P)]; alcohol:NAD(P)+ oxidoreductase; aldehyde reductase (NADPH/NADH); retinal reductase; not balanced as written (CI:2)
rxn35699 | alcohol dehydrogenase [NAD(P)+] | NADP + L-Menthol <=> NADPH + 3 H+ + 4-isopropylcyclohexenecarbaldehyde | EC 1.1.1.71; MetaCyc ALCOHOL-DEHYDROGENASE-NADP+-RXN; also called alcohol dehydrogenase [NAD(P)]; alcohol:NAD(P)+ oxidoreductase; aldehyde reductase (NADPH/NADH); retinal reductase; not balanced as written (CI:2)
rxn35700 | alcohol dehydrogenase [NAD(P)+] | NAD + L-Menthol <=> NADH + 3 H+ + 4-isopropylcyclohexenecarbaldehyde | EC 1.1.1.71; MetaCyc ALCOHOL-DEHYDROGENASE-NADP+-RXN; also called alcohol dehydrogenase [NAD(P)]; alcohol:NAD(P)+ oxidoreductase; aldehyde reductase (NADPH/NADH); retinal reductase; not balanced as written (CI:2)
rxn35701 | alcohol dehydrogenase [NAD(P)+] | NADPH + H+ + (R)-(+)-Citronellal => NADP + L-Menthol | EC 1.1.1.71; MetaCyc ALCOHOL-DEHYDROGENASE-NADP+-RXN; also called alcohol dehydrogenase [NAD(P)]; alcohol:NAD(P)+ oxidoreductase; aldehyde reductase (NADPH/NADH); retinal reductase
rxn35702 | alcohol dehydrogenase [NAD(P)+] | NADH + H+ + (R)-(+)-Citronellal => NAD + L-Menthol | EC 1.1.1.71; MetaCyc ALCOHOL-DEHYDROGENASE-NADP+-RXN; also called alcohol dehydrogenase [NAD(P)]; alcohol:NAD(P)+ oxidoreductase; aldehyde reductase (NADPH/NADH); retinal reductase
rxn35703 | alcohol dehydrogenase [NAD(P)+] | NADPH + H+ + (S)-(-)-Citronellal => NADP + L-Menthol | EC 1.1.1.71; MetaCyc ALCOHOL-DEHYDROGENASE-NADP+-RXN; also called alcohol dehydrogenase [NAD(P)]; alcohol:NAD(P)+ oxidoreductase; aldehyde reductase (NADPH/NADH); retinal reductase
rxn35704 | alcohol dehydrogenase [NAD(P)+] | NADH + H+ + (S)-(-)-Citronellal => NAD + L-Menthol | EC 1.1.1.71; MetaCyc ALCOHOL-DEHYDROGENASE-NADP+-RXN; also called alcohol dehydrogenase [NAD(P)]; alcohol:NAD(P)+ oxidoreductase; aldehyde reductase (NADPH/NADH); retinal reductase
rxn35705 | alcohol dehydrogenase [NAD(P)+] | NADPH + Decanal => NADP + H+ + L-Menthol | EC 1.1.1.71; MetaCyc ALCOHOL-DEHYDROGENASE-NADP+-RXN; also called alcohol dehydrogenase [NAD(P)]; alcohol:NAD(P)+ oxidoreductase; aldehyde reductase (NADPH/NADH); retinal reductase; not balanced as written (CI:-2)
rxn35706 | alcohol dehydrogenase [NAD(P)+] | NADH + Decanal => NAD + H+ + L-Menthol | EC 1.1.1.71; MetaCyc ALCOHOL-DEHYDROGENASE-NADP+-RXN; also called alcohol dehydrogenase [NAD(P)]; alcohol:NAD(P)+ oxidoreductase; aldehyde reductase (NADPH/NADH); retinal reductase; not balanced as written (CI:-2)
rxn35707 | alcohol dehydrogenase [NAD(P)+] | NADPH + 3 H+ + Geranial => NADP + L-Menthol | EC 1.1.1.71; MetaCyc ALCOHOL-DEHYDROGENASE-NADP+-RXN; also called alcohol dehydrogenase [NAD(P)]; alcohol:NAD(P)+ oxidoreductase; aldehyde reductase (NADPH/NADH); retinal reductase; not balanced as written (CI:2)
rxn35708 | alcohol dehydrogenase [NAD(P)+] | NADH + 3 H+ + Geranial => NAD + L-Menthol | EC 1.1.1.71; MetaCyc ALCOHOL-DEHYDROGENASE-NADP+-RXN; also called alcohol dehydrogenase [NAD(P)]; alcohol:NAD(P)+ oxidoreductase; aldehyde reductase (NADPH/NADH); retinal reductase; not balanced as written (CI:2)
rxn35709 | alcohol dehydrogenase [NAD(P)+] | NADP + 2-cis,6-trans-Farnesol <=> NADPH + H+ + 2-trans,6-trans-Farnesal | EC 1.1.1.71; dG'0 6.9 +/- 0.3 kcal/mol (eQuilibrator); MetaCyc ALCOHOL-DEHYDROGENASE-NADP+-RXN; also called alcohol dehydrogenase [NAD(P)]; alcohol:NAD(P)+ oxidoreductase; aldehyde reductase (NADPH/NADH); retinal reductase
rxn35710 | alcohol dehydrogenase [NAD(P)+] | NAD + 2-cis,6-trans-Farnesol <=> NADH + H+ + 2-trans,6-trans-Farnesal | EC 1.1.1.71; dG'0 6.9 +/- 0.3 kcal/mol (eQuilibrator); MetaCyc ALCOHOL-DEHYDROGENASE-NADP+-RXN; also called alcohol dehydrogenase [NAD(P)]; alcohol:NAD(P)+ oxidoreductase; aldehyde reductase (NADPH/NADH); retinal reductase
rxn35711 | alcohol dehydrogenase [NAD(P)+] | NADP + 2-cis,6-trans-Farnesol => NADPH + 3 H+ + artemisinic aldehyde | EC 1.1.1.71; MetaCyc ALCOHOL-DEHYDROGENASE-NADP+-RXN; also called alcohol dehydrogenase [NAD(P)]; alcohol:NAD(P)+ oxidoreductase; aldehyde reductase (NADPH/NADH); retinal reductase; not balanced as written (CI:2)
rxn35712 | alcohol dehydrogenase [NAD(P)+] | NAD + 2-cis,6-trans-Farnesol => NADH + 3 H+ + artemisinic aldehyde | EC 1.1.1.71; MetaCyc ALCOHOL-DEHYDROGENASE-NADP+-RXN; also called alcohol dehydrogenase [NAD(P)]; alcohol:NAD(P)+ oxidoreductase; aldehyde reductase (NADPH/NADH); retinal reductase; not balanced as written (CI:2)
rxn35713 | alcohol dehydrogenase [NAD(P)+] | NADP + 2-cis,6-trans-Farnesol => NADPH + H+ + (11R)-dihydroartemisinic aldehyde | EC 1.1.1.71; MetaCyc ALCOHOL-DEHYDROGENASE-NADP+-RXN; also called alcohol dehydrogenase [NAD(P)]; alcohol:NAD(P)+ oxidoreductase; aldehyde reductase (NADPH/NADH); retinal reductase
rxn35714 | alcohol dehydrogenase [NAD(P)+] | NAD + 2-cis,6-trans-Farnesol => NADH + H+ + (11R)-dihydroartemisinic aldehyde | EC 1.1.1.71; MetaCyc ALCOHOL-DEHYDROGENASE-NADP+-RXN; also called alcohol dehydrogenase [NAD(P)]; alcohol:NAD(P)+ oxidoreductase; aldehyde reductase (NADPH/NADH); retinal reductase
rxn35715 | alcohol dehydrogenase [NAD(P)+] | NADP + 2-Ethyl-1-hexanol <=> NADPH + H+ + 1-Octanal | EC 1.1.1.71; dG'0 6.6 +/- 0.5 kcal/mol (eQuilibrator); MetaCyc ALCOHOL-DEHYDROGENASE-NADP+-RXN; also called alcohol dehydrogenase [NAD(P)]; alcohol:NAD(P)+ oxidoreductase; aldehyde reductase (NADPH/NADH); retinal reductase
rxn35716 | alcohol dehydrogenase [NAD(P)+] | NAD + 2-Ethyl-1-hexanol <=> NADH + H+ + 1-Octanal | EC 1.1.1.71; dG'0 6.6 +/- 0.5 kcal/mol (eQuilibrator); MetaCyc ALCOHOL-DEHYDROGENASE-NADP+-RXN; also called alcohol dehydrogenase [NAD(P)]; alcohol:NAD(P)+ oxidoreductase; aldehyde reductase (NADPH/NADH); retinal reductase
rxn35717 | alcohol dehydrogenase [NAD(P)+] | NADP + 2-Ethyl-1-hexanol => NADPH + 9 H+ + alpha-Tolualdehyde | EC 1.1.1.71; MetaCyc ALCOHOL-DEHYDROGENASE-NADP+-RXN; also called alcohol dehydrogenase [NAD(P)]; alcohol:NAD(P)+ oxidoreductase; aldehyde reductase (NADPH/NADH); retinal reductase; not balanced as written (CI:8)
rxn35718 | alcohol dehydrogenase [NAD(P)+] | NAD + 2-Ethyl-1-hexanol => NADH + 9 H+ + alpha-Tolualdehyde | EC 1.1.1.71; MetaCyc ALCOHOL-DEHYDROGENASE-NADP+-RXN; also called alcohol dehydrogenase [NAD(P)]; alcohol:NAD(P)+ oxidoreductase; aldehyde reductase (NADPH/NADH); retinal reductase; not balanced as written (CI:8)
rxn35720 | alcohol dehydrogenase [NAD(P)+] | NADP + Presilphiperfolan-8beta-ol <=> NADPH + H+ + 2-trans,6-trans-Farnesal | EC 1.1.1.71; MetaCyc ALCOHOL-DEHYDROGENASE-NADP+-RXN; also called alcohol dehydrogenase [NAD(P)]; alcohol:NAD(P)+ oxidoreductase; aldehyde reductase (NADPH/NADH); retinal reductase
rxn35721 | alcohol dehydrogenase [NAD(P)+] | NAD + Presilphiperfolan-8beta-ol <=> NADH + H+ + 2-trans,6-trans-Farnesal | EC 1.1.1.71; MetaCyc ALCOHOL-DEHYDROGENASE-NADP+-RXN; also called alcohol dehydrogenase [NAD(P)]; alcohol:NAD(P)+ oxidoreductase; aldehyde reductase (NADPH/NADH); retinal reductase
rxn35722 | alcohol dehydrogenase [NAD(P)+] | NADP + Nerolidol <=> NADPH + H+ + 2-trans,6-trans-Farnesal | EC 1.1.1.71; dG'0 7.7 +/- 0.7 kcal/mol (eQuilibrator); MetaCyc ALCOHOL-DEHYDROGENASE-NADP+-RXN; also called alcohol dehydrogenase [NAD(P)]; alcohol:NAD(P)+ oxidoreductase; aldehyde reductase (NADPH/NADH); retinal reductase
rxn35723 | alcohol dehydrogenase [NAD(P)+] | NAD + Nerolidol <=> NADH + H+ + 2-trans,6-trans-Farnesal | EC 1.1.1.71; dG'0 7.8 +/- 0.7 kcal/mol (eQuilibrator); MetaCyc ALCOHOL-DEHYDROGENASE-NADP+-RXN; also called alcohol dehydrogenase [NAD(P)]; alcohol:NAD(P)+ oxidoreductase; aldehyde reductase (NADPH/NADH); retinal reductase
rxn35724 | alcohol dehydrogenase [NAD(P)+] | NADPH + H+ + 2-trans,6-trans-Farnesal => NADP + Drimenol | EC 1.1.1.71; MetaCyc ALCOHOL-DEHYDROGENASE-NADP+-RXN; also called alcohol dehydrogenase [NAD(P)]; alcohol:NAD(P)+ oxidoreductase; aldehyde reductase (NADPH/NADH); retinal reductase
rxn35725 | alcohol dehydrogenase [NAD(P)+] | NADH + H+ + 2-trans,6-trans-Farnesal => NAD + Drimenol | EC 1.1.1.71; MetaCyc ALCOHOL-DEHYDROGENASE-NADP+-RXN; also called alcohol dehydrogenase [NAD(P)]; alcohol:NAD(P)+ oxidoreductase; aldehyde reductase (NADPH/NADH); retinal reductase
rxn35726 | alcohol dehydrogenase [NAD(P)+] | NADP + (3R,6E)-Nerolidol <=> NADPH + H+ + 2-trans,6-trans-Farnesal | EC 1.1.1.71; dG'0 7.7 +/- 0.7 kcal/mol (eQuilibrator); MetaCyc ALCOHOL-DEHYDROGENASE-NADP+-RXN; also called alcohol dehydrogenase [NAD(P)]; alcohol:NAD(P)+ oxidoreductase; aldehyde reductase (NADPH/NADH); retinal reductase
rxn35727 | alcohol dehydrogenase [NAD(P)+] | NAD + (3R,6E)-Nerolidol <=> NADH + H+ + 2-trans,6-trans-Farnesal | EC 1.1.1.71; dG'0 7.8 +/- 0.7 kcal/mol (eQuilibrator); MetaCyc ALCOHOL-DEHYDROGENASE-NADP+-RXN; also called alcohol dehydrogenase [NAD(P)]; alcohol:NAD(P)+ oxidoreductase; aldehyde reductase (NADPH/NADH); retinal reductase
rxn35728 | alcohol dehydrogenase [NAD(P)+] | NADP + (2Z,6Z)-3,7,11-trimethyldodeca-2,6,10-trien-1-ol <=> NADPH + H+ + 2-trans,6-trans-Farnesal | EC 1.1.1.71; dG'0 6.9 +/- 0.3 kcal/mol (eQuilibrator); MetaCyc ALCOHOL-DEHYDROGENASE-NADP+-RXN; also called alcohol dehydrogenase [NAD(P)]; alcohol:NAD(P)+ oxidoreductase; aldehyde reductase (NADPH/NADH); retinal reductase
rxn35729 | alcohol dehydrogenase [NAD(P)+] | NAD + (2Z,6Z)-3,7,11-trimethyldodeca-2,6,10-trien-1-ol <=> NADH + H+ + 2-trans,6-trans-Farnesal | EC 1.1.1.71; dG'0 6.9 +/- 0.3 kcal/mol (eQuilibrator); MetaCyc ALCOHOL-DEHYDROGENASE-NADP+-RXN; also called alcohol dehydrogenase [NAD(P)]; alcohol:NAD(P)+ oxidoreductase; aldehyde reductase (NADPH/NADH); retinal reductase
rxn35730 | alcohol dehydrogenase [NAD(P)+] | NADP + (2E,6Z)-3,7,11-trimethyldodeca-2,6,10-trien-1-ol <=> NADPH + H+ + 2-trans,6-trans-Farnesal | EC 1.1.1.71; dG'0 6.9 +/- 0.3 kcal/mol (eQuilibrator); MetaCyc ALCOHOL-DEHYDROGENASE-NADP+-RXN; also called alcohol dehydrogenase [NAD(P)]; alcohol:NAD(P)+ oxidoreductase; aldehyde reductase (NADPH/NADH); retinal reductase
rxn35731 | alcohol dehydrogenase [NAD(P)+] | NAD + (2E,6Z)-3,7,11-trimethyldodeca-2,6,10-trien-1-ol <=> NADH + H+ + 2-trans,6-trans-Farnesal | EC 1.1.1.71; dG'0 6.9 +/- 0.3 kcal/mol (eQuilibrator); MetaCyc ALCOHOL-DEHYDROGENASE-NADP+-RXN; also called alcohol dehydrogenase [NAD(P)]; alcohol:NAD(P)+ oxidoreductase; aldehyde reductase (NADPH/NADH); retinal reductase
rxn35732 | alcohol dehydrogenase [NAD(P)+] | NADP + 2-trans,6-trans-Farnesol => NADPH + 3 H+ + artemisinic aldehyde | EC 1.1.1.71; MetaCyc ALCOHOL-DEHYDROGENASE-NADP+-RXN; also called alcohol dehydrogenase [NAD(P)]; alcohol:NAD(P)+ oxidoreductase; aldehyde reductase (NADPH/NADH); retinal reductase; not balanced as written (CI:2)
rxn35733 | alcohol dehydrogenase [NAD(P)+] | NAD + 2-trans,6-trans-Farnesol => NADH + 3 H+ + artemisinic aldehyde | EC 1.1.1.71; MetaCyc ALCOHOL-DEHYDROGENASE-NADP+-RXN; also called alcohol dehydrogenase [NAD(P)]; alcohol:NAD(P)+ oxidoreductase; aldehyde reductase (NADPH/NADH); retinal reductase; not balanced as written (CI:2)
rxn35734 | alcohol dehydrogenase [NAD(P)+] | NADP + 2-trans,6-trans-Farnesol => NADPH + H+ + (11R)-dihydroartemisinic aldehyde | EC 1.1.1.71; MetaCyc ALCOHOL-DEHYDROGENASE-NADP+-RXN; also called alcohol dehydrogenase [NAD(P)]; alcohol:NAD(P)+ oxidoreductase; aldehyde reductase (NADPH/NADH); retinal reductase
rxn35735 | alcohol dehydrogenase [NAD(P)+] | NAD + 2-trans,6-trans-Farnesol => NADH + H+ + (11R)-dihydroartemisinic aldehyde | EC 1.1.1.71; MetaCyc ALCOHOL-DEHYDROGENASE-NADP+-RXN; also called alcohol dehydrogenase [NAD(P)]; alcohol:NAD(P)+ oxidoreductase; aldehyde reductase (NADPH/NADH); retinal reductase
rxn35736 | alcohol dehydrogenase [NAD(P)+] | NADP + 1-methyl-1-propanol <=> NADPH + H+ + Butanal | EC 1.1.1.71; dG'0 5.8 +/- 0.7 kcal/mol (eQuilibrator); MetaCyc ALCOHOL-DEHYDROGENASE-NADP+-RXN; also called alcohol dehydrogenase [NAD(P)]; alcohol:NAD(P)+ oxidoreductase; aldehyde reductase (NADPH/NADH); retinal reductase
rxn35737 | alcohol dehydrogenase [NAD(P)+] | NAD + 1-methyl-1-propanol <=> NADH + H+ + Butanal | EC 1.1.1.71; dG'0 5.9 +/- 0.7 kcal/mol (eQuilibrator); MetaCyc ALCOHOL-DEHYDROGENASE-NADP+-RXN; also called alcohol dehydrogenase [NAD(P)]; alcohol:NAD(P)+ oxidoreductase; aldehyde reductase (NADPH/NADH); retinal reductase
rxn35738 | alcohol dehydrogenase [NAD(P)+] | NADPH + H+ + (Z)-2-buten-1-ol => NADP + n-Butanol | EC 1.1.1.71; dG'0 -17.0 +/- 0.7 kcal/mol (eQuilibrator); MetaCyc ALCOHOL-DEHYDROGENASE-NADP+-RXN; also called alcohol dehydrogenase [NAD(P)]; alcohol:NAD(P)+ oxidoreductase; aldehyde reductase (NADPH/NADH); retinal reductase
rxn35739 | alcohol dehydrogenase [NAD(P)+] | NADH + H+ + (Z)-2-buten-1-ol => NAD + n-Butanol | EC 1.1.1.71; dG'0 -17.0 +/- 0.7 kcal/mol (eQuilibrator); MetaCyc ALCOHOL-DEHYDROGENASE-NADP+-RXN; also called alcohol dehydrogenase [NAD(P)]; alcohol:NAD(P)+ oxidoreductase; aldehyde reductase (NADPH/NADH); retinal reductase
rxn35740 | alcohol dehydrogenase [NAD(P)+] | NADP + n-Butanol <=> NADPH + H+ + isobutanal | EC 1.1.1.71; dG'0 8.9 +/- 0.7 kcal/mol (eQuilibrator); MetaCyc ALCOHOL-DEHYDROGENASE-NADP+-RXN; also called alcohol dehydrogenase [NAD(P)]; alcohol:NAD(P)+ oxidoreductase; aldehyde reductase (NADPH/NADH); retinal reductase
rxn35741 | alcohol dehydrogenase [NAD(P)+] | NAD + n-Butanol <=> NADH + H+ + isobutanal | EC 1.1.1.71; dG'0 8.9 +/- 0.7 kcal/mol (eQuilibrator); MetaCyc ALCOHOL-DEHYDROGENASE-NADP+-RXN; also called alcohol dehydrogenase [NAD(P)]; alcohol:NAD(P)+ oxidoreductase; aldehyde reductase (NADPH/NADH); retinal reductase
rxn35742 | alcohol dehydrogenase [NAD(P)+] | NADP + n-Butanol <=> NADPH + 3 H+ + (Z)-but-2-enal | EC 1.1.1.71; MetaCyc ALCOHOL-DEHYDROGENASE-NADP+-RXN; also called alcohol dehydrogenase [NAD(P)]; alcohol:NAD(P)+ oxidoreductase; aldehyde reductase (NADPH/NADH); retinal reductase; not balanced as written (CI:2)
rxn35743 | alcohol dehydrogenase [NAD(P)+] | NAD + n-Butanol <=> NADH + 3 H+ + (Z)-but-2-enal | EC 1.1.1.71; MetaCyc ALCOHOL-DEHYDROGENASE-NADP+-RXN; also called alcohol dehydrogenase [NAD(P)]; alcohol:NAD(P)+ oxidoreductase; aldehyde reductase (NADPH/NADH); retinal reductase; not balanced as written (CI:2)
rxn35744 | alcohol dehydrogenase [NAD(P)+] | NADP + hexanol <=> NADPH + 3 H+ + 3-Hexenal | EC 1.1.1.71; MetaCyc ALCOHOL-DEHYDROGENASE-NADP+-RXN; also called alcohol dehydrogenase [NAD(P)]; alcohol:NAD(P)+ oxidoreductase; aldehyde reductase (NADPH/NADH); retinal reductase; not balanced as written (CI:2)
rxn35745 | alcohol dehydrogenase [NAD(P)+] | NAD + hexanol <=> NADH + 3 H+ + 3-Hexenal | EC 1.1.1.71; MetaCyc ALCOHOL-DEHYDROGENASE-NADP+-RXN; also called alcohol dehydrogenase [NAD(P)]; alcohol:NAD(P)+ oxidoreductase; aldehyde reductase (NADPH/NADH); retinal reductase; not balanced as written (CI:2)
rxn35746 | alcohol dehydrogenase [NAD(P)+] | NADP + trans-2-hexenol <=> NADPH + H+ + 3-Hexenal | EC 1.1.1.71; dG'0 7.2 +/- 0.4 kcal/mol (eQuilibrator); MetaCyc ALCOHOL-DEHYDROGENASE-NADP+-RXN; also called alcohol dehydrogenase [NAD(P)]; alcohol:NAD(P)+ oxidoreductase; aldehyde reductase (NADPH/NADH); retinal reductase
rxn35747 | alcohol dehydrogenase [NAD(P)+] | NAD + trans-2-hexenol <=> NADH + H+ + 3-Hexenal | EC 1.1.1.71; dG'0 7.2 +/- 0.4 kcal/mol (eQuilibrator); MetaCyc ALCOHOL-DEHYDROGENASE-NADP+-RXN; also called alcohol dehydrogenase [NAD(P)]; alcohol:NAD(P)+ oxidoreductase; aldehyde reductase (NADPH/NADH); retinal reductase
rxn35748 | alcohol dehydrogenase [NAD(P)+] | NADP + H+ + 3-Hexenol <=> NADPH + hexanal | EC 1.1.1.71; dG'0 5.1 +/- 0.5 kcal/mol (eQuilibrator); MetaCyc ALCOHOL-DEHYDROGENASE-NADP+-RXN; also called alcohol dehydrogenase [NAD(P)]; alcohol:NAD(P)+ oxidoreductase; aldehyde reductase (NADPH/NADH); retinal reductase; not balanced as written (CI:-2)
rxn35749 | alcohol dehydrogenase [NAD(P)+] | NAD + H+ + 3-Hexenol <=> NADH + hexanal | EC 1.1.1.71; dG'0 5.1 +/- 0.5 kcal/mol (eQuilibrator); MetaCyc ALCOHOL-DEHYDROGENASE-NADP+-RXN; also called alcohol dehydrogenase [NAD(P)]; alcohol:NAD(P)+ oxidoreductase; aldehyde reductase (NADPH/NADH); retinal reductase; not balanced as written (CI:-2)
rxn35750 | alcohol dehydrogenase [NAD(P)+] | NADP + 3-Hexenol <=> NADPH + H+ + Leaf aldehyde | EC 1.1.1.71; dG'0 7.2 +/- 0.4 kcal/mol (eQuilibrator); MetaCyc ALCOHOL-DEHYDROGENASE-NADP+-RXN; also called alcohol dehydrogenase [NAD(P)]; alcohol:NAD(P)+ oxidoreductase; aldehyde reductase (NADPH/NADH); retinal reductase
rxn35751 | alcohol dehydrogenase [NAD(P)+] | NAD + 3-Hexenol <=> NADH + H+ + Leaf aldehyde | EC 1.1.1.71; dG'0 7.2 +/- 0.4 kcal/mol (eQuilibrator); MetaCyc ALCOHOL-DEHYDROGENASE-NADP+-RXN; also called alcohol dehydrogenase [NAD(P)]; alcohol:NAD(P)+ oxidoreductase; aldehyde reductase (NADPH/NADH); retinal reductase
rxn35752 | alcohol dehydrogenase [NAD(P)+] | NADP + (1S,2S,4S)-Dihydrocarveol => NADPH + H+ + 4-isopropylcyclohexenecarbaldehyde | EC 1.1.1.71; dG'0 -7.5 +/- 0.7 kcal/mol (eQuilibrator); MetaCyc ALCOHOL-DEHYDROGENASE-NADP+-RXN; also called alcohol dehydrogenase [NAD(P)]; alcohol:NAD(P)+ oxidoreductase; aldehyde reductase (NADPH/NADH); retinal reductase
rxn35753 | alcohol dehydrogenase [NAD(P)+] | NAD + (1S,2S,4S)-Dihydrocarveol => NADH + H+ + 4-isopropylcyclohexenecarbaldehyde | EC 1.1.1.71; dG'0 -7.5 +/- 0.7 kcal/mol (eQuilibrator); MetaCyc ALCOHOL-DEHYDROGENASE-NADP+-RXN; also called alcohol dehydrogenase [NAD(P)]; alcohol:NAD(P)+ oxidoreductase; aldehyde reductase (NADPH/NADH); retinal reductase
rxn35754 | alcohol dehydrogenase [NAD(P)+] | NADPH + (R)-(+)-Citronellal => NADP + H+ + (1S,2S,4S)-Dihydrocarveol | EC 1.1.1.71; MetaCyc ALCOHOL-DEHYDROGENASE-NADP+-RXN; also called alcohol dehydrogenase [NAD(P)]; alcohol:NAD(P)+ oxidoreductase; aldehyde reductase (NADPH/NADH); retinal reductase; not balanced as written (CI:-2)
rxn35755 | alcohol dehydrogenase [NAD(P)+] | NADH + (R)-(+)-Citronellal => NAD + H+ + (1S,2S,4S)-Dihydrocarveol | EC 1.1.1.71; MetaCyc ALCOHOL-DEHYDROGENASE-NADP+-RXN; also called alcohol dehydrogenase [NAD(P)]; alcohol:NAD(P)+ oxidoreductase; aldehyde reductase (NADPH/NADH); retinal reductase; not balanced as written (CI:-2)
rxn35756 | alcohol dehydrogenase [NAD(P)+] | NADPH + (S)-(-)-Citronellal => NADP + H+ + (1S,2S,4S)-Dihydrocarveol | EC 1.1.1.71; MetaCyc ALCOHOL-DEHYDROGENASE-NADP+-RXN; also called alcohol dehydrogenase [NAD(P)]; alcohol:NAD(P)+ oxidoreductase; aldehyde reductase (NADPH/NADH); retinal reductase; not balanced as written (CI:-2)
rxn35757 | alcohol dehydrogenase [NAD(P)+] | NADH + (S)-(-)-Citronellal => NAD + H+ + (1S,2S,4S)-Dihydrocarveol | EC 1.1.1.71; MetaCyc ALCOHOL-DEHYDROGENASE-NADP+-RXN; also called alcohol dehydrogenase [NAD(P)]; alcohol:NAD(P)+ oxidoreductase; aldehyde reductase (NADPH/NADH); retinal reductase; not balanced as written (CI:-2)
rxn35758 | alcohol dehydrogenase [NAD(P)+] | NADPH + Decanal => NADP + 3 H+ + (1S,2S,4S)-Dihydrocarveol | EC 1.1.1.71; MetaCyc ALCOHOL-DEHYDROGENASE-NADP+-RXN; also called alcohol dehydrogenase [NAD(P)]; alcohol:NAD(P)+ oxidoreductase; aldehyde reductase (NADPH/NADH); retinal reductase; not balanced as written (CI:-4)
rxn35759 | alcohol dehydrogenase [NAD(P)+] | NADH + Decanal => NAD + 3 H+ + (1S,2S,4S)-Dihydrocarveol | EC 1.1.1.71; MetaCyc ALCOHOL-DEHYDROGENASE-NADP+-RXN; also called alcohol dehydrogenase [NAD(P)]; alcohol:NAD(P)+ oxidoreductase; aldehyde reductase (NADPH/NADH); retinal reductase; not balanced as written (CI:-4)
rxn35760 | alcohol dehydrogenase [NAD(P)+] | NADPH + H+ + Geranial => NADP + (1S,2S,4S)-Dihydrocarveol | EC 1.1.1.71; MetaCyc ALCOHOL-DEHYDROGENASE-NADP+-RXN; also called alcohol dehydrogenase [NAD(P)]; alcohol:NAD(P)+ oxidoreductase; aldehyde reductase (NADPH/NADH); retinal reductase
rxn35761 | alcohol dehydrogenase [NAD(P)+] | NADH + H+ + Geranial => NAD + (1S,2S,4S)-Dihydrocarveol | EC 1.1.1.71; MetaCyc ALCOHOL-DEHYDROGENASE-NADP+-RXN; also called alcohol dehydrogenase [NAD(P)]; alcohol:NAD(P)+ oxidoreductase; aldehyde reductase (NADPH/NADH); retinal reductase
rxn35762 | alcohol dehydrogenase [NAD(P)+] | NADP + (1R,2R,4R)-Dihydrocarveol => NADPH + H+ + 4-isopropylcyclohexenecarbaldehyde | EC 1.1.1.71; dG'0 -7.5 +/- 0.7 kcal/mol (eQuilibrator); MetaCyc ALCOHOL-DEHYDROGENASE-NADP+-RXN; also called alcohol dehydrogenase [NAD(P)]; alcohol:NAD(P)+ oxidoreductase; aldehyde reductase (NADPH/NADH); retinal reductase
rxn35763 | alcohol dehydrogenase [NAD(P)+] | NAD + (1R,2R,4R)-Dihydrocarveol => NADH + H+ + 4-isopropylcyclohexenecarbaldehyde | EC 1.1.1.71; dG'0 -7.5 +/- 0.7 kcal/mol (eQuilibrator); MetaCyc ALCOHOL-DEHYDROGENASE-NADP+-RXN; also called alcohol dehydrogenase [NAD(P)]; alcohol:NAD(P)+ oxidoreductase; aldehyde reductase (NADPH/NADH); retinal reductase
rxn35764 | alcohol dehydrogenase [NAD(P)+] | NADPH + (R)-(+)-Citronellal => NADP + H+ + (1R,2R,4R)-Dihydrocarveol | EC 1.1.1.71; MetaCyc ALCOHOL-DEHYDROGENASE-NADP+-RXN; also called alcohol dehydrogenase [NAD(P)]; alcohol:NAD(P)+ oxidoreductase; aldehyde reductase (NADPH/NADH); retinal reductase; not balanced as written (CI:-2)
rxn35765 | alcohol dehydrogenase [NAD(P)+] | NADH + (R)-(+)-Citronellal => NAD + H+ + (1R,2R,4R)-Dihydrocarveol | EC 1.1.1.71; MetaCyc ALCOHOL-DEHYDROGENASE-NADP+-RXN; also called alcohol dehydrogenase [NAD(P)]; alcohol:NAD(P)+ oxidoreductase; aldehyde reductase (NADPH/NADH); retinal reductase; not balanced as written (CI:-2)
rxn35766 | alcohol dehydrogenase [NAD(P)+] | NADPH + (S)-(-)-Citronellal => NADP + H+ + (1R,2R,4R)-Dihydrocarveol | EC 1.1.1.71; MetaCyc ALCOHOL-DEHYDROGENASE-NADP+-RXN; also called alcohol dehydrogenase [NAD(P)]; alcohol:NAD(P)+ oxidoreductase; aldehyde reductase (NADPH/NADH); retinal reductase; not balanced as written (CI:-2)
rxn35767 | alcohol dehydrogenase [NAD(P)+] | NADH + (S)-(-)-Citronellal => NAD + H+ + (1R,2R,4R)-Dihydrocarveol | EC 1.1.1.71; MetaCyc ALCOHOL-DEHYDROGENASE-NADP+-RXN; also called alcohol dehydrogenase [NAD(P)]; alcohol:NAD(P)+ oxidoreductase; aldehyde reductase (NADPH/NADH); retinal reductase; not balanced as written (CI:-2)
rxn35768 | alcohol dehydrogenase [NAD(P)+] | NADPH + Decanal => NADP + 3 H+ + (1R,2R,4R)-Dihydrocarveol | EC 1.1.1.71; MetaCyc ALCOHOL-DEHYDROGENASE-NADP+-RXN; also called alcohol dehydrogenase [NAD(P)]; alcohol:NAD(P)+ oxidoreductase; aldehyde reductase (NADPH/NADH); retinal reductase; not balanced as written (CI:-4)
rxn35769 | alcohol dehydrogenase [NAD(P)+] | NADH + Decanal => NAD + 3 H+ + (1R,2R,4R)-Dihydrocarveol | EC 1.1.1.71; MetaCyc ALCOHOL-DEHYDROGENASE-NADP+-RXN; also called alcohol dehydrogenase [NAD(P)]; alcohol:NAD(P)+ oxidoreductase; aldehyde reductase (NADPH/NADH); retinal reductase; not balanced as written (CI:-4)
rxn35770 | alcohol dehydrogenase [NAD(P)+] | NADPH + H+ + Geranial => NADP + (1R,2R,4R)-Dihydrocarveol | EC 1.1.1.71; MetaCyc ALCOHOL-DEHYDROGENASE-NADP+-RXN; also called alcohol dehydrogenase [NAD(P)]; alcohol:NAD(P)+ oxidoreductase; aldehyde reductase (NADPH/NADH); retinal reductase
rxn35771 | alcohol dehydrogenase [NAD(P)+] | NADH + H+ + Geranial => NAD + (1R,2R,4R)-Dihydrocarveol | EC 1.1.1.71; MetaCyc ALCOHOL-DEHYDROGENASE-NADP+-RXN; also called alcohol dehydrogenase [NAD(P)]; alcohol:NAD(P)+ oxidoreductase; aldehyde reductase (NADPH/NADH); retinal reductase
rxn35772 | alcohol dehydrogenase [NAD(P)+] | NADP + (1S,2S,4R)-Iso-dihydrocarveol => NADPH + H+ + 4-isopropylcyclohexenecarbaldehyde | EC 1.1.1.71; dG'0 -7.5 +/- 0.7 kcal/mol (eQuilibrator); MetaCyc ALCOHOL-DEHYDROGENASE-NADP+-RXN; also called alcohol dehydrogenase [NAD(P)]; alcohol:NAD(P)+ oxidoreductase; aldehyde reductase (NADPH/NADH); retinal reductase
rxn35773 | alcohol dehydrogenase [NAD(P)+] | NAD + (1S,2S,4R)-Iso-dihydrocarveol => NADH + H+ + 4-isopropylcyclohexenecarbaldehyde | EC 1.1.1.71; dG'0 -7.5 +/- 0.7 kcal/mol (eQuilibrator); MetaCyc ALCOHOL-DEHYDROGENASE-NADP+-RXN; also called alcohol dehydrogenase [NAD(P)]; alcohol:NAD(P)+ oxidoreductase; aldehyde reductase (NADPH/NADH); retinal reductase
rxn35774 | alcohol dehydrogenase [NAD(P)+] | NADPH + (R)-(+)-Citronellal => NADP + H+ + (1S,2S,4R)-Iso-dihydrocarveol | EC 1.1.1.71; MetaCyc ALCOHOL-DEHYDROGENASE-NADP+-RXN; also called alcohol dehydrogenase [NAD(P)]; alcohol:NAD(P)+ oxidoreductase; aldehyde reductase (NADPH/NADH); retinal reductase; not balanced as written (CI:-2)